Caption: The “heme-mitochondria” relationship and the putative heme-related targets for the therapy of neurodegenerative disorders. Heme and mitochondria share a strong relationship based on several elements: heme synthesis occurs partly in the mitochondrion and acts as a cataplerotic pathway for the Kreb’s cycle; heme is a cofactor for cytochromes c and cytochromes in complexes II-III-IV of the mitochondrial ETC []; heme influences the ATP translocation between mitochondria and cytosol mediated by adenine nucleotide translocases (ANTs); heme export influences calcium (Ca2+) flux in mitochondria. Therefore, modulation of heme metabolism can lead to modification of mitochondrial functions. The control of intracellular heme levels is achieved by a balance among synthesis, catabolism and proper trafficking of heme. Thus, all these processes (highlighted with red boxes in the figure) represent putative good targets for the therapy of neurodegenerative disorder.
Paper: Mitochondrial Targeting in Neurodegeneration: A Heme Perspective. Veronica Fiorito, et al. Pharmaceuticals (Basel). 2018 Sep;11(3):87. PMC6161291, Figure 3
Pathway figure: The “heme-mitochondria” relationship and the putative heme-related targets for the therapy of neurodegenerative disorders
